Reaction: 1,2,3-Trihydroxybenzene + NADP+ + H2O <=> Resorcinol + Oxygen + NADPH + H+
KEGG reaction R05250

## Equation
1,2,3-Trihydroxybenzene + NADP+ + H2O <=> Resorcinol + Oxygen + NADPH + H+

## Compounds
- H2O (C00001, H2O)
- NADPH (C00005, C21H30N7O17P3)
- NADP+ (C00006, C21H29N7O17P3)
- Oxygen (C00007, O2)
- H+ (C00080, H)
- 1,2,3-Trihydroxybenzene (C01108, C6H6O3)
- Resorcinol (C01751, C6H6O2)

## Substrate-product pairs
- NADPH / NADP+ (RC00001)
- 1,2,3-Trihydroxybenzene / Resorcinol (RC00236)
